Plausible anthrose biosynthetic pathway
Anthrose Biosynthetic Operon of Bacillus anthracis . Shengli Dong, et al. J Bacteriol. 2008 Apr;190(7):2350-2359. PMC2293201, F1

Plausible anthrose biosynthetic pathway. The pathway requires four dedicated enzymes and the initial substrates methylcrotonyl-CoA and dTDP-4-keto-6-deoxy-α-d-glucose, which are provided by leucine catabolism and l-rhamnose biosynthesis, respectively.
